Pathway figure: VEGF expression by key oncogenic drivers in epithelial ovarian cancer (EOC)
Paper: Long non-coding RNAs and VEGF in ovarian cancer: mechanisms and therapeutic potential. Alqassem H. Abuarqoub, et al. J Ovarian Res. 2026;19(NA). PMC12958598, F3
Candidate Homo sapiens genes, from OCR of the figure and alias matching: TP53, KRAS, PTEN

Caption: Regulation of VEGF expression by key oncogenic drivers in epithelial ovarian cancer (EOC). A Loss of TP53 function: In normal cells, wild-type p53 represses the VEGF promoter. In EOC, TP53 mutations or loss remove this repression, leading to VEGF overexpression and angiogenesis B Oncogenic pathway activation: Mutations in KRAS/BRAF or loss of PTEN hyperactivate the RAS/MAPK and PI3K/AKT pathways, which stabilize and enhance HIF-1α transcriptional activity. Stabilized HIF-1α binds the Hypoxia Response Element (HRE) in the VEGF promoter, driving VEGF expression even in normoxia Together, these genetic alterations converge on VEGF overexpression, establishing a potent and sustained pro-angiogenic program essential for EOC progression and metastasis
